A pathway in Homo sapiens.

Interactions (the order is not curated; it follows the arrows of the diagram):
1. Ligand leads to NFE2L2:KEAP1 complex
2. NFE2L2:KEAP1 complex leads to Degradation
3. NFE2L2:KEAP1 complex leads to NFE2L2:Ligand complex + KEAP1
4. NFE2L2:Ligand complex leads to ARE (RXRA:Ligand:NFE2L2 complex)

Also drawn, without a connecting line: (CES3, ADH7, CBR1, ALDH3A1, CYP2A6, CBR3, CES5A, PTGR1, NQO1, CES1, CES4A, CES2, CYP4A11); (HGF, FGF13, EPHA3, TGFB1, TGFB2, TGFA, NRG1, EGR1, EPHA2, HBEGF, TGFBR2, PDGFB, AGER); (PPARD, MAFF, MAFG, NFE2L2); (ME1, HSP90AB1, PGD, G6PD, HSP90AA1, DNAJB1, SERPINA1, SQSTM1, HMOX1, HSPA1A); (GSTA1, UGT1A4, MGST3, GSTA3, GSTT1, UGT1A7, UGT1A6, UGT1A9, GSTP1, GSTA5, UGT1A1, GSTA4, GSTT2, UGT2B7, GSTA2, MGST2, UGT1A3, GSTM5, GSTM1, GSTM2, GSTM3, GSTM4); (PRDX1, GPX2, BLVRB, GCLC, SLC7A11, TXN, SOD3, GPX3, GSR, SRXN1, TXNRD1, PRDX6, GGT1, GCLM, FTL, FTH1, TXNRD3); (SLC2A1, SLC2A11, SLC2A13, ABCC2, ABCC4, SLC2A9, SLC2A7, SLC2A14, ABCC3, SLC2A10, SLC2A12, ABCC5, SLC2A5, SLC2A4, SLC2A2, SLC2A6, SLC2A8, SLC2A3, SLC5A2, SLC5A1, SLC5A4, SLC5A10, SLC5A9, SLC5A6, SLC5A11, SLC5A12, SLC5A3, SLC5A7, SLC5A8, SLC5A5, SLC6A2, SLC6A1, SLC6A4, SLC6A11, SLC6A9, SLC6A6, SLC6A13, SLC6A14, SLC6A3, SLC6A7, SLC6A8, SLC6A5, SLC6A16, SLC6A15, SLC6A18, SLC6A20, SLC6A17, SLC6A19, SLC39A2, SLC39A1, SLC39A4, SLC39A10, SLC39A9, SLC39A6, SLC39A11, SLC39A12, SLC39A3, SLC39A7, SLC39A8, SLC39A5, SLC39A13, SLC39A14)

Genes and proteins (143): SLC2A1, CES3, ME1, PRDX1, GSTA1, SLC2A11, GPX2, HGF, UGT1A4, FGF13, BLVRB, GCLC, MGST3, SLC7A11, NFE2L2, GSTA3, SLC2A13, ABCC2, TXN, ABCC4, SOD3, SLC2A9, GPX3, ADH7, EPHA3, GSR, HSP90AB1, GSTT1, SLC2A7, SLC2A14, SRXN1, UGT1A7, PGD, CBR1, ALDH3A1, CYP2A6, PPARD, CBR3, TGFB1, G6PD, UGT1A6, TXNRD1, TGFB2, ABCC3, UGT1A9, GSTP1, CES5A, PTGR1, GSTA5, UGT1A1, PRDX6, HSP90AA1, GGT1, GSTA4, NQO1, DNAJB1, CES1, CES4A, TGFA, GSTT2, UGT2B7, SLC2A10, SLC2A12, GSTA2, GCLM, ABCC5, MAFF, NRG1, SLC2A5, MGST2, SERPINA1, SQSTM1, EGR1, CES2, SLC2A4, SLC2A2, UGT1A3, SLC2A6, SLC2A8, FTL, EPHA2, HMOX1, MAFG, HBEGF, HSPA1A, KEAP1, FTH1, TGFBR2, SLC2A3, PDGFB, AGER, TXNRD3, CYP4A11, RXRA, GSTM5, GSTM1, GSTM2, GSTM3, GSTM4, SLC5A2, SLC5A1, SLC5A4, SLC5A10, SLC5A9, SLC5A6, SLC5A11, SLC5A12, SLC5A3, SLC5A7, SLC5A8, SLC5A5, SLC6A2, SLC6A1, SLC6A4, SLC6A11, SLC6A9, SLC6A6, SLC6A13, SLC6A14, SLC6A3, SLC6A7, SLC6A8, SLC6A5, SLC6A16, SLC6A15, SLC6A18, SLC6A20, SLC6A17, SLC6A19, SLC39A2, SLC39A1, SLC39A4, SLC39A10, SLC39A9, SLC39A6, SLC39A11, SLC39A12, SLC39A3, SLC39A7, SLC39A8, SLC39A5, SLC39A13, SLC39A14

Metabolites: Ligand (CHEBI:48705)

This is the pathway: NRF2 pathway
Homo sapiens pathway, WikiPathways WP2884
Classified as: nuclear factor, erythroid 2 like 2 signaling pathway; regulatory pathway

NRF2 is part of a group of transcription factors called nuclear receptors. It is activated under oxidative stress conditions and subsequently activates several antioxidative genes and proteins. 


Proteins on this pathway have targeted assays available via the CPTAC Assay Portal.

Diagram labels: TATA box; NRF2 target genes; Phase 1 proteins; Phase 2 proteins; Antioxidant proteins; Transcription Factors; Transport; Growth factor and receptors; Other
Literature for components:
- GPX2: PMID 15923610
- UGT1A4: PMID 21420387
- UGT1A7: PMID 21420387
- UGT1A6: PMID 21420387
- UGT1A9: PMID 21420387
- UGT1A1: PMID 21420387
- NQO1: PMID 21189866
- UGT2B7: PMID 21420387
- UGT1A3: PMID 21420387
References:
- Cai Y et al. (2002) The role of hepatocyte RXR alpha in xenobiotic-sensing nuclear receptor-mediated pathways. Eur J Pharm Sci. PMID 11803135
- Echchgadda I et al. (2004) Dehydroepiandrosterone sulfotransferase is a target for transcriptional induction by the vitamin D receptor. Mol Pharmacol. PMID 14978251
- Lindsey S et al. (2011) The aryl hydrocarbon receptor (AHR) transcription factor regulates megakaryocytic polyploidization. Br J Haematol. PMID 21226706
- Hariparsad N et al. (2009) Identification of pregnane-X receptor target genes and coactivator and corepressor binding to promoter elements in human hepatocytes. Nucleic Acids Res. PMID 19129222
- Willson TM et al. (2002) PXR, CAR and drug metabolism. Nat Rev Drug Discov. PMID 12120277
- Banning A et al. (2005) The GI-GPx gene is a target for Nrf2. Mol Cell Biol. PMID 15923610
- Mueller M et al. (2010) Nrf2 target genes are induced under marginal selenium-deficiency. Genes Nutr. PMID 21189866
- Bock KW (2011) From differential induction of UDP-glucuronosyltransferases in rat liver to characterization of responsible ligand-activated transcription factors, and their multilevel crosstalk in humans. Biochem Pharmacol. PMID 21420387
- Maglich JM et al. (2003) Identification of a novel human constitutive androstane receptor (CAR) agonist and its use in the identification of CAR target genes. J Biol Chem. PMID 12611900
- Pavek P et al. (2008) Xenobiotic-induced transcriptional regulation of xenobiotic metabolizing enzymes of the cytochrome P450 superfamily in human extrahepatic tissues. Curr Drug Metab. PMID 18288955
- Wang JC et al. (2004) Chromatin immunoprecipitation (ChIP) scanning identifies primary glucocorticoid receptor target genes. Proc Natl Acad Sci U S A. PMID 15501915
- Rodriguez-Sosa M et al. (2005) Over-production of IFN-gamma and IL-12 in AhR-null mice. FEBS Lett. PMID 16289099
- Sugatani J et al. (2001) The phenobarbital response enhancer module in the human bilirubin UDP-glucuronosyltransferase UGT1A1 gene and regulation by the nuclear receptor CAR. Hepatology. PMID 11343253
- Nilsson S et al. (2011) Estrogen receptors: therapies targeted to receptor subtypes. Clin Pharmacol Ther. PMID 21124311
- Hashimoto K et al. (2011) Crosstalk of thyroid hormone receptor and liver X receptor in lipid metabolism and beyond [Review]. Endocr J. PMID 21908933
- Hayes JD et al. (2009) NRF2 and KEAP1 mutations: permanent activation of an adaptive response in cancer. Trends Biochem Sci. PMID 19321346
- Handschin C et al. (2005) Regulatory network of lipid-sensing nuclear receptors: roles for CAR, PXR, LXR, and FXR. Arch Biochem Biophys. PMID 15581595
- Fijten RR et al. (2013) Pathways for ligand activated nuclear receptors to unravel the genomic responses induced by hepatotoxicants. Curr Drug Metab. PMID 24261707
- Haarmann-Stemmann T et al. (2009) Growth factors, cytokines and their receptors as downstream targets of arylhydrocarbon receptor (AhR) signaling pathways. Biochem Pharmacol. PMID 18848820
- Maglich JM et al. (2004) The nuclear receptor CAR is a regulator of thyroid hormone metabolism during caloric restriction. J Biol Chem. PMID 15004031
- Han S et al. (2009) Mechanism of vitamin D receptor inhibition of cholesterol 7alpha-hydroxylase gene transcription in human hepatocytes. Drug Metab Dispos. PMID 19106115
- Mandard S et al. (2004) Peroxisome proliferator-activated receptor alpha target genes. Cell Mol Life Sci. PMID 14999402
- Jeon MS et al. (2000) The murine IL-2 promoter contains distal regulatory elements responsive to the Ah receptor, a member of the evolutionarily conserved bHLH-PAS transcription factor family. J Immunol. PMID 11120824
- Krogsdam AM et al. (2002) Nuclear receptor corepressor-dependent repression of peroxisome-proliferator-activated receptor delta-mediated transactivation. Biochem J. PMID 11903058
- Weiss C et al. (2005) TCDD induces c-jun expression via a novel Ah (dioxin) receptor-mediated p38-MAPK-dependent pathway. Oncogene. PMID 15897893
- Rowlands JC et al. (1997) Aryl hydrocarbon receptor-mediated signal transduction. Crit Rev Toxicol. PMID 9099515
- Hockley SL et al. (2007) AHR- and DNA-damage-mediated gene expression responses induced by benzo(a)pyrene in human cell lines. Chem Res Toxicol. PMID 17944540
- Rochette-Egly C et al. (2009) Dynamic and combinatorial control of gene expression by nuclear retinoic acid receptors (RARs). Nucl Recept Signal. PMID 19471584
- Gadaleta RM et al. (2010) Bile acids and their nuclear receptor FXR: Relevance for hepatobiliary and gastrointestinal disease. Biochim Biophys Acta. PMID 20399894
- Vezina CM et al. (2004) Subchronic exposure to TCDD, PeCDF, PCB126, and PCB153: effect on hepatic gene expression. Environ Health Perspect. PMID 15598615
- Drocourt L et al. (2002) Expression of CYP3A4, CYP2B6, and CYP2C9 is regulated by the vitamin D receptor pathway in primary human hepatocytes. J Biol Chem. PMID 11991950
- Tachibana K et al. (2005) Gene expression profiling of potential peroxisome proliferator-activated receptor (PPAR) target genes in human hepatoblastoma cell lines inducibly expressing different PPAR isoforms. Nucl Recept. PMID 16197558
- Le Vee M et al. (2010) Involvement of aryl hydrocarbon receptor in basal and 2,3,7,8-tetrachlorodibenzo-p-dioxin-induced expression of target genes in primary human hepatocytes. Toxicol In Vitro. PMID 20619336
- Timsit YE et al. (2007) CAR and PXR: the xenobiotic-sensing receptors. Steroids. PMID 17284330
- Echchgadda I et al. (2007) The xenobiotic-sensing nuclear receptors pregnane X receptor, constitutive androstane receptor, and orphan nuclear receptor hepatocyte nuclear factor 4alpha in the regulation of human steroid-/bile acid-sulfotransferase. Mol Endocrinol. PMID 17595319
- Gao H et al. (2008) Genome-wide identification of estrogen receptor alpha-binding sites in mouse liver. Mol Endocrinol. PMID 17901129
- Weiss C et al. (2008) TCDD deregulates contact inhibition in rat liver oval cells via Ah receptor, JunD and cyclin A. Oncogene. PMID 17952121
- Mimura J et al. (2003) Functional role of AhR in the expression of toxic effects by TCDD. Biochim Biophys Acta. PMID 12573486
- Koehle C et al. (2007) Coordinate regulation of Phase I and II xenobiotic metabolisms by the Ah receptor and Nrf2. Biochem Pharmacol. PMID 17266942
- Pascussi JM et al. (2003) The expression of CYP2B6, CYP2C9 and CYP3A4 genes: a tangle of networks of nuclear and steroid receptors. Biochim Biophys Acta. PMID 12573484
- Smoak KA et al. (2004) Mechanisms of glucocorticoid receptor signaling during inflammation. Mech Ageing Dev. PMID 15541765
- Li AC et al. (2004) PPAR- and LXR-dependent pathways controlling lipid metabolism and the development of atherosclerosis. J Lipid Res. PMID 15489539
- Xu RX et al. (2004) A structural basis for constitutive activity in the human CAR/RXRalpha heterodimer. Mol Cell. PMID 15610735
- Marchand A et al. (2005) 2,3,7,8-Tetrachlorodibenzo-p-dioxin induces insulin-like growth factor binding protein-1 gene expression and counteracts the negative effect of insulin. Mol Pharmacol. PMID 15496506